Reaction: diisopropyl-fluorophosphate fluorohydrolase
KEGG reaction R01533

Equation:
Isoflurophate + H2O <=> Diisopropyl phosphate + Hydrofluoric acid

Compounds:
H2O (C00001, H2O)
Isoflurophate (C00202, C6H14FO3P)
Diisopropyl phosphate (C03113, C6H15O4P)
Hydrofluoric acid (C16487, HF)

Substrate-product pairs:
Isoflurophate / Diisopropyl phosphate (RC00542)

Enzymes:
3.1.11.1 exodeoxyribonuclease I (EC 3.8.2.2)

Cross-references:
RHEA: 24103
